Pathway figure: Circadian Clock Genes and the Transcriptional Architecture of the Clock Mechanism
Paper: Circadian Clock Genes and the Transcriptional Architecture of the Clock Mechanism. Kimberly H. Cox, et al. J Mol Endocrinol. ;63(4):R93-R102. PMC6872945, F3

Caption: Overlay of BMAL1 target genes (indicated in red) on diverse metabolic pathways in the liver. BMAL1 occupancy data are from a previously published ChIP-seq dataset (). The original metabolic pathway is from a KEGG analysis (used with permission) and has been simplified to show major nodes (, ). In KEGG, nodes indicate enzymes and lines indicate connections in metabolic pathways, with colors indicating pathways serving similar functions. The red dots and lines indicate BMAL1 interactions with genes involved in these pathways.
